P53/MDM2 regulation []
The Role of p53 and MDM2 in Head and Neck Cancer. N. Denaro, et al. ISRN Otolaryngol. 2011;2011:931813. PMC3658475, Figure 2

P53/MDM2 regulation []. (a) Regulation p53/MDM2. MDM2 inhibits p53 through an autoregulatory loop MDM2 directly binds to the transactivation domain of p53 and inhibits its transcriptional activity, inducing the ubiquitination and proteasomal degradation of p53, by exporting p53 out of the nucleus. ARF binds to MDM2 and sequesters MDM2 into the nucleolus, leading to the stabilization of p53. (b) P53 can lead to induction of apoptosis via intrinsic (mitochondrial) and extrinsic (death receptor) apoptosis pathways. (c) P53 activation can halt cell-cycle progression in G1-S and G2-M phase through p21, Gadd45, and 14-3-3-σ proteins. (d) P53 regulates senescence through p21-Rb-E2f signaling pathway. (e) P53 can suppress angiogenesis through the downregulation of antiangiogenenic proteins. (f) P53 plays a critical role in DNA damage repair. DNA damage and replication errors can activate ataxia telangiectasia mutated (ATM) and activate ataxia teleangiectasia and Rad kinases.

Candidate Homo sapiens genes, from OCR of the figure and alias matching: MDM2, FAS, BAX, ATR, ATM, XPC
